MNXR150406: deoxyribocyclobutadithymine thymine-lyase

Reaction: Two thymine residues (in DNA) (MNXM1101898) = Thymine dimer (MNXM727949)
Mass and charge balanced.
Compounds:
- Two thymine residues (in DNA) (MNXM1101898; chebi:81146), C30H44N4O25P4*2, charge 0, SMILES [*][C@H]1C[C@H](OP(=O)(O)OC[C@H]2O[C@@H](N3C=C(C)C(=O)NC3=O)C[C@@H]2OP(=O)(O)OC[C@H]2O[C@@H](N3C=C(C)C(=O)NC3=O)C[C@@H]2OP(=O)(O)OC[C@H]2O[C@@H]([*])C[C@@H]2O)[C@@H](COP(=O)(O)O)O1
- Thymine dimer (MNXM727949; chebi:81145), C30H44N4O25P4*2, charge 0, SMILES [*][C@H]1C[C@H](OP(=O)(O)OC[C@H]2O[C@@H]3C[C@@H]2OP(=O)(O)OC[C@H]2O[C@H](C[C@@H]2OP(=O)(O)OC[C@H]2O[C@@H]([*])C[C@@H]2O)N2C(=O)NC(=O)[C@]4(C)[C@H]2[C@@H]2N3C(=O)NC(=O)[C@@]24C)[C@@H](COP(=O)(O)O)O1
EC numbers: 4.1.99.3 (deoxyribodipyrimidine photo-lyase)

The same reaction in each source database:
- KEGG R08765 (deoxyribocyclobutadithymine thymine-lyase): Thymine dimer <=> Two thymine residues (in DNA)
